A human signalling or metabolic network element (an asterisk marks a variant)

## Definition
MSTN -> (ACVR2B+(ACVR1B,TGFBR1)) -> (SMAD1,SMAD5,SMAD9) == SMAD4

## Steps
(1) MSTN activates (ACVR2B+(ACVR1B,TGFBR1)) (ACVR2B+(ACVR1B, TGFBR1)).
(2) (ACVR2B+(ACVR1B,TGFBR1)) activates (SMAD1,SMAD5,SMAD9).
(3) (SMAD1,SMAD5,SMAD9) forms a complex with SMAD4.

## Genes
- MSTN; myostatin (GeneID 2660)
- ACVR2B; activin A receptor type 2B (GeneID 93)
- ACVR1B; activin A receptor type 1B (GeneID 91)
- TGFBR1; transforming growth factor beta receptor 1 (GeneID 7046)
- SMAD1; SMAD family member 1 (GeneID 4086)
- SMAD5; SMAD family member 5 (GeneID 4090)
- SMAD9; SMAD family member 9 (GeneID 4093)
- SMAD4; SMAD family member 4 (GeneID 4089)

Name of this network: Myostatin signaling pathway
KEGG network element N01457, Homo sapiens
Type: Reference

## Network maps
- TGFB signaling (nt06507)

## Pathways
- TGF-beta signaling pathway (hsa04350)
- Cytokine-cytokine receptor interaction (hsa04060)

## References
- Seeger P et al. The TGF-beta superfamily in dendritic cell biology. Cytokine Growth Factor Rev 26:647-57 (2015) doi:10.1016/j.cytogfr.2015.06.002
- Wakefield LM and Hill CS. Beyond TGFbeta: roles of other TGFbeta superfamily members in cancer. Nat Rev Cancer 13:328-41 (2013) doi:10.1038/nrc3500
